aspartate superpathway

Source: MetaCyc pathway diagram

Processes:
1. oxaloacetate + glu <=> 2-oxoglutarate + asp
   catalysed by: aspartate aminotransferase; aspartate transaminase; AspC; aspartate aminotransferase (needs or is activated by PLP) (inhibited by sodium tetrahydridoborate); aspartate transaminase [multifunctional]; AspC (needs or is activated by PLP) (inhibited by (S)-4-amino-4,5-dihydro-2-thiophenecarboxylate, maleate, 2-methylaspartate); SerC; aspartate aminotransferase 1; aspartate transaminase [mitochondrion]; aspartate aminotransferase (needs or is activated by PLP) (inhibited by glutarate, maleate, adipate, succinate)
2. asp + ATP => ADP + L-aspartyl-4-phosphate
   catalysed by: YclM (needs or is activated by thr) (inhibited by lys); MetL; aspartokinase (aspartokinase β subunit, aspartokinase α subunit); aspartate kinase II (aspartate kinase II β subunit, aspartate kinase II α subunit) (needs or is activated by K+, ammonium) (inhibited by lys); LysC; ThrA (needs or is activated by L-homoserine) (inhibited by thr, lys); LysC (inhibited by lys, S-(2-aminoethyl)-L-cysteine, leu); aspartate kinase (needs or is activated by Mg2+) (inhibited by thr); AT3G02020
3. H+ + L-aspartyl-4-phosphate + NADPH <=> L-aspartate-semialdehyde + NADP+ + phosphate
   catalysed by: Asd (inhibited by formaldehyde); Asd; Asd (inhibited by borate, Na+, iodoacetate, glutathione, 5,5'-dithio-bis-2-nitrobenzoate, p-hydroxymercuribenzoate, K+, L-cystine, ammonium, tris, L-2-amino-4-oxo-5-chloropentanoate, N-ethylmaleimide); aspartate semialdehyde dehydrogenase
4. H+ + L-aspartate-semialdehyde + NAD(P)H => L-homoserine + NAD(P)+
   catalysed by: ThrA (needs or is activated by ATP, K+) (inhibited by L-2-amino-4-oxo-5-chloropentanoate, thr); MetL
5. succinyl-CoA + L-homoserine => O-succinyl-L-homoserine + coenzyme A
   catalysed by: MetA (inhibited by diethylpyrocarbonate, iodoacetamide, met, SAM, α-methylmethionine)
6. O-succinyl-L-homoserine + cys => H+ + succinate + L-cystathionine
   catalysed by: MetB; cystathionine γ-synthase
7. L-cystathionine => 2-aminoprop-2-enoate + L-homocysteine
   catalysed by: L-cystathione β-lyase / β L-selenocystathionase
8. 2-aminoprop-2-enoate => 2-iminopropanoate
9. H2O + 2-iminopropanoate => pyruvate + ammonium
   catalysed by: RidA
10. pyruvate + L-aspartate-semialdehyde => H+ + H2O + (2S,4S)-4-hydroxy-2,3,4,5-tetrahydrodipicolinate
   catalysed by: 4-hydroxy-tetrahydrodipicolinate synthase [plastid] (inhibited by lys [plastid]); DapA; DapA (inhibited by succinate semialdehyde, hydroxypyruvate, S-(2-aminoethyl)-L-cysteine, 2-oxopimelate, 3-bromopyruvate, lys, dipicolinate)
11. NAD(P)H + (2S,4S)-4-hydroxy-2,3,4,5-tetrahydrodipicolinate + H+ => H2O + (S)-2,3,4,5-tetrahydrodipicolinate + NAD(P)+
   catalysed by: DapB; DapB (needs or is activated by FMN) (inhibited by Cu2+, Fe3+, o-phenanthroline, Cd2+, dipicolinate); 4-hydroxy-tetrahydrodipicolinate reductase (inhibited by NADP+, dipicolinate)
12. succinyl-CoA + (S)-2,3,4,5-tetrahydrodipicolinate + H2O => coenzyme A + N-succinyl-2-amino-6-ketopimelate
   catalysed by: DapD (inhibited by Zn2+, Cu2+, Co2+)
13. N-succinyl-2-amino-6-ketopimelate + glu <=> N-succinyl-L,L-2,6-diaminopimelate + 2-oxoglutarate
   catalysed by: DapC; ArgD (needs or is activated by PLP) (inhibited by hydroxylamine, 2-oxoglutarate); SerC
14. N-succinyl-L,L-2,6-diaminopimelate + H2O => L,L-diaminopimelate + succinate
   catalysed by: DapE; DapE (needs or is activated by Co2+, Zn2+) (inhibited by L,L-diaminopimelate, meso-diaminopimelate)
15. L,L-diaminopimelate <=> meso-diaminopimelate
   catalysed by: DapF (inhibited by (2S,3R,6S)-3-fluoro-2,6-diaminopimelate, (2S,3S,6S)-3-fluoro-2,6-diaminopimelate, (2R,3S,6S)-3-fluoro-2,6-diaminopimelate, 2-(4-amino-4-carboxybutyl)aziridine-2-carboxylate, 4-methylene diaminopimelate, (2R,3S,6S)-2,6-diamino-3-hydroxy-diaminopimelate, (2R,3R,6S)-3-fluoro-2,6-diaminopimelate, 3-chlorodiaminopimelate, (2S,3R,6S)-2,6-diamino-3-hydroxydiaminopimelate, N-amino DAP, N-hydroxy DAP, a lanthionine isomer); diaminopimelate epimerase; diaminopimelate epimerase (needs or is activated by 2,3-dimercaptopropan-1-ol); DapF
16. meso-diaminopimelate + H+ => CO2 + lys
   catalysed by: LysA (needs or is activated by 2,3-dimercaptopropan-1-ol, PLP) (inhibited by glu, lys, alpha-aminopimelate, penicillamine, L-cystine, 1,2-diaminopropanoate); diaminopimelate decarboxylase; LysA (needs or is activated by PLP) (inhibited by lys)
17. O2 + asp => H+ + 2-iminosuccinate + hydrogen peroxide
   catalysed by: L-aspartate oxidase (inhibited by NAD+); NadB (needs or is activated by FAD) (inhibited by cibacron blue 3GA, meso-tartrate, NAD+, 2-iminosuccinate); L-aspartate oxidase [chloroplast]
18. 2-iminosuccinate + DHAP => 2 H2O + quinolinate + phosphate
   catalysed by: quinolinate synthase [chloroplast]; NadA (needs or is activated by a [4Fe-4S] iron-sulfur cluster) (inhibited by O2)
19. PRPP + quinolinate + 2 H+ => CO2 + NaMN + diphosphate
   catalysed by: quinolinate phosphoribosyltransferase (decarboxylating); quinolinate phosphoribosyltransferase (decarboxylating) [chloroplast]; nicotinate-nucleotide pyrophosphorylase [carboxylating]; quinolinate phosphoribosyltransferase (decarboxylating) (needs or is activated by Mg2+) (inhibited by picolinate); quinolinate phosphoribosyl transferase (decarboxylating)
20. H+ + NaMN + ATP => diphosphate + nicotinate adenine dinucleotide
   catalysed by: nicotinate mononucleotide adenylyltransferase; NadD (needs or is activated by K+, Mg2+); nicotinate nucleotide adenylyltransferase (needs or is activated by Ni2+) (inhibited by Hg2+); nicotinamide mononucleotide adenylyltransferase [multifunctional]; nicotinamide mononucleotide adenylyltransferase 2; nicotinamide mononucleotide adenylyltransferase 1; PNAT-3
21. nicotinate adenine dinucleotide + ammonium + ATP => H+ + NAD+ + diphosphate + AMP
   catalysed by: NadE (needs or is activated by Mg2+) (inhibited by adenosine, ADP, 3'-deoxyadenosine, psicofuranine, AMP, decoyinine)
22. L-homocysteine + 5-methyltetrahydropteroyl tri-L-glutamate <=> met + tetrahydropteroyl tri-L-glutamate
   catalysed by: MetE [extracellular region] (needs or is activated by Zn2+ [extracellular region]) (inhibited by pteroyl-γ-glutamyl-γ-glutamylglutamate [extracellular region], tetrahydropteroyl-α-glutamylglutamate [extracellular region], EDTA [extracellular region], 5-methyl-tetrahydropteroyl-α-glutamylglutamate [extracellular region]); methionine synthase; homocysteine methyltransferase; MetE; MetE (inhibited by phosphate, EDTA)
23. a 5-methyltetrahydrofolate + L-homocysteine => a tetrahydrofolate + met
   catalysed by: MetE; methionine synthase; MetH; MetH (needs or is activated by Zn2+, methylcobalamin) (inhibited by met, tetrahydropteroyl mono-L-glutamate)
24. ATP + H2O + met => SAM + phosphate + diphosphate
   catalysed by: MetK (needs or is activated by K+, Mg2+); Sam2; MetK (needs or is activated by K+, Mg2+) (inhibited by diimidotriphosphate, 3-(sulfanylcarbamoyl)-L-alanine, UO2+, triphosphate, SAM, adenylyl-imidodiphosphate, diphosphate, phosphate, L-norleucine); Sam1 (needs or is activated by K+, Mg2+, SAM) (inhibited by trifluoromethionine, (2S)-2-aminohex-4-ynoate, (2S,4Z)-2-aminohex-4-enoate, SAM, cycloleucine, GTP, diphosphate, triphosphate); MetK; Sam-1; methionine adenosyltransferase (inhibited by diphosphate, SAM); methionine adenosyltransferase [cytoplasm] (needs or is activated by K+ [cytoplasm], ammonium [cytoplasm], Mg2+ [cytoplasm], Mn2+ [cytoplasm], Co2+ [cytoplasm]) (inhibited by triphosphate [cytoplasm], ADP [cytoplasm], diphosphate [cytoplasm], L-ethionine [cytoplasm], SAM [cytoplasm], GTP [cytoplasm], phosphate [cytoplasm], CTP [cytoplasm], cycloleucine [cytoplasm]); SAMS2
25. ATP + H2O + nicotinate adenine dinucleotide + gln => diphosphate + glu + AMP + NAD+ + H+
   catalysed by: glutamine-dependent NAD synthase; glutamine-dependent NAD(+) synthetase; NadE; NAD synthetase (glutamine dependent)
26. ATP + L-homoserine => H+ + O-phospho-L-homoserine + ADP
   catalysed by: ThrB (needs or is activated by Mg2+) (inhibited by thr); ThrB (needs or is activated by K+, Mg2+) (inhibited by L-homoserine, lys, cys, 2-aminobutanoate, L-homocysteine, thr, 2-chloro-L-alanine); Hsk [chloroplast]
27. H2O + O-phospho-L-homoserine => phosphate + thr
   catalysed by: ThrC (needs or is activated by PLP) (inhibited by 4-phosphooxy-L-threonine); ThrC

Identifier: PWY0-781
